LINC02150 (Homo sapiens): relations recorded in Comparative Toxicogenomics Database

LINC02150 is affected by methylisothiazolinone [PMID 31629900].